adenosine nucleotides degradation I (MetaCyc pathway)

12 reactions in ModelSEED biochemistry, ordered through shared intermediates.

1. H2O + AMP + H+ => NH3 + IMP
  AMP aminohydrolase, rxn00130; EC 3.5.4.17, 3.5.4.6; dG'0 -6.6 +/- 0.5 kcal/mol (eQuilibrator)
2. H2O + IMP <=> Phosphate + Inosine
  Inosine 5'-monophosphate phosphohydrolase, rxn00831; EC 3.1.3.5, 3.1.3.99; dG'0 -3.0 +/- 0.0 kcal/mol (openTECR)
3. H2O + Inosine <=> D-Ribose + HYXN
  Inosine ribohydrolase, rxn01299; EC 3.2.2.1, 3.2.2.2, 3.2.2.8; dG'0 -2.9 +/- 0.0 kcal/mol (openTECR)
4. H2O + NAD + HYXN <=> NADH + H+ + XAN
  hypoxanthine:NAD+ oxidoreductase, rxn01297; EC 1.17.1.4
5. H2O + NAD + XAN <=> NADH + H+ + Urate
  xanthine:NAD+ oxidoreductase, rxn01522; EC 1.1.1.204, 1.17.1.4
6. H2O + NAD + IMP <=> NADH + H+ + XMP
  IMP:NAD+ oxidoreductase, rxn00834; EC 1.1.1.205
7. H2O + XMP <=> Phosphate + Xanthosine
  Xanthosine 5'-phosphate phosphohydrolase, rxn01961; EC 3.1.3.5; dG'0 -3.4 +/- 0.6 kcal/mol (eQuilibrator)
8. H2O + Xanthosine <=> D-Ribose + XAN
  Xanthosine ribohydrolase, rxn01545; EC 3.2.2.1, 3.2.2.8
9. H2O + Xanthosine <=> XAN + RIBOSE
  RXN0-363.c, rxn26066; EC 3.2.2.1
10. H2O + Inosine => HYXN + beta-D-Ribofuranose
  Inosine ribohydrolase, rxn15248; EC 3.2.2.1, 3.2.2.2; dG'0 -2.9 +/- 0.0 kcal/mol (openTECR)
11. H2O + Xanthosine => XAN + beta-D-Ribofuranose
  Xanthosine ribohydrolase, rxn15307; EC 3.2.2.1
12. H2O + Inosine => HYXN + RIBOSE
  inosine ribohydrolase, rxn19932; EC 3.2.2.2; dG'0 -3.6 +/- 0.5 kcal/mol (eQuilibrator)

Classes: Adenosine Nucleotide Degradation; Urate Degradation; Purine Nucleotide Degradation; Nucleoside and Nucleotide Degradation; Aromatic Compound Degradation; Degradation/Utilization/Assimilation

Contained in: purine nucleotides degradation I (plants); superpathway of purines degradation in plants